Tmem45a (MGI:MGI:1913122)
Organism: Mus musculus
Type: Gene Ontology causal activity model

Annotated activities:
- Tmem45a has no recorded biological process [no data found: GO_REF:0000015]
- Tmem45a has no recorded molecular function [no data found: GO_REF:0000015]
Other statements:
- Tmem45a (located in plasma membrane) [sequence similarity: PMID 1980600]